Organism: Pseudomonas entomophila (strain DSM 28517 / CCUG 61470 / CECT 7985 / L48)

Sub-pathway: 5-amino-6-(D-ribitylamino)uracil from GTP
Step 1 of 4: GTP cyclohydrolase-2, gene ribA (PSEEN0596), UniProt Q1IFL5, EC 3.5.4.25
  GTP + 4 H2O = 2,5-diamino-6-hydroxy-4-(5-phosphoribosylamino)-pyrimidine + formate + 2 phosphate + 3 H(+) [RHEA:23704]
  Cofactors: Zn(2+)
  Function: Catalyzes the conversion of GTP to 2,5-diamino-6-ribosylamino-4(3H)-pyrimidinone 5'-phosphate (DARP), formate and pyrophosphate.
  Evidence for the pathway: by sequence model

Sub-pathway: riboflavin from 2-hydroxy-3-oxobutyl phosphate and 5-amino-6-(D-ribitylamino)uracil
Step 1 of 2: 6,7-dimethyl-8-ribityllumazine synthase, gene ribH (PSEEN0591), UniProt Q1IFM0, EC 2.5.1.78
  (2S)-2-hydroxy-3-oxobutyl phosphate + 5-amino-6-(D-ribitylamino)uracil = 6,7-dimethyl-8-(1-D-ribityl)lumazine + phosphate + 2 H2O + H(+) [RHEA:26152]
  Evidence for the pathway: by sequence model

Pathway: riboflavin biosynthesis (cofactor biosynthesis) in Pseudomonas entomophila (strain DSM 28517 / CCUG 61470 / CECT 7985 / L48).
